Reaction: ADP + NDP = AMP + Nucleoside triphosphate
Not balanced or not checked.
Compounds:
- ADP (MNXM40333; chebi:456216), C10H12N5O10P2, charge -3, SMILES NC1=NC=NC2=C1N=CN2[C@@H]1O[C@H](COP(=O)([O-])OP(=O)([O-])[O-])[C@@H](O)[C@H]1O
- NDP (MNXM735702; keggC:C00454), C5H11O10P2*, charge 0, SMILES [*][C@@H]1O[C@H](COP(=O)(O)OP(=O)(O)O)[C@@H](O)[C@H]1O
- AMP (MNXM728294; chebi:456215), C10H12N5O7P, charge -2, SMILES NC1=NC=NC2=C1N=CN2[C@@H]1O[C@H](COP(=O)([O-])[O-])[C@@H](O)[C@H]1O
- Nucleoside triphosphate (MNXM729016; keggC:C00201), C5H12O13P3*, charge 0, SMILES [*][C@@H]1O[C@H](COP(=O)(O)OP(=O)(O)OP(=O)(O)O)[C@@H](O)[C@H]1O

The same reaction in each source database:
- KEGG: Nucleoside triphosphate + AMP <=> NDP + ADP

Names: nucleoside-triphosphate:AMP phosphotransferase; nucleoside-triphosphate--adenylate kinase
EC numbers: 2.7.4.10 (nucleoside-triphosphate--adenylate kinase)
Source identifiers: KEGG R00333
MetaNetX MNXR146895
